Regulated entity: NADH(2-)
Type: small molecule
Organism: Homo sapiens
Identifier: ChEBI:57945

Curated causal relations that act on it:
1. BDH1 (D-beta-hydroxybutyrate dehydrogenase, mitochondrial) up-regulates the quantity of NADH(2-) (small molecule) by chemical modification.
  Evidence (PMID 40562122; Homo sapiens): β-Hydroxybutyrate dehydrogenase 1 (BDH1), a short-chain dehydrogenase located in the inner mitochondrial membrane, has been extensively studied for its critical role in ketone body metabolism. BDH1 catalyzes the interconversion between beta-hydroxybutyric acid (β-HB) and acetoacetic acid (AcAc)
2. BDH2 (Dehydrogenase/reductase SDR family member 6) up-regulates the quantity of NADH(2-) (small molecule) by chemical modification.
  Evidence (PMID 16380372; Homo sapiens): Human DHRS6 is a previously uncharacterized member of the short chain dehydrogenases/reductase family and displays significant homologies to bacterial hydroxybutyrate dehydrogenases. Substrate screening reveals sole NAD+-dependent conversion of (R)-hydroxybutyrate to acetoacetate with Km values of about 10 mm, consistent with plasma levels of circulating ketone bodies in situations of starvation or ketoacidosis.
3. BDH1 (D-beta-hydroxybutyrate dehydrogenase, mitochondrial) down-regulates the quantity of NADH(2-) (small molecule) by chemical modification.
  Evidence (PMID 40562122; Homo sapiens): β-Hydroxybutyrate dehydrogenase 1 (BDH1), a short-chain dehydrogenase located in the inner mitochondrial membrane, has been extensively studied for its critical role in ketone body metabolism. BDH1 catalyzes the interconversion between beta-hydroxybutyric acid (β-HB) and acetoacetic acid (AcAc)